Curated chemical-gene interactions, Comparative Toxicogenomics Database
Organism: Homo sapiens

Interactions in context:
- [the compound co-treated with Gemcitabine] results in decreased expression of BCL2 protein (PMID 15645133)

Effects on cell and tissue processes:
- the compound promotes the reaction [Dexamethasone results in increased apoptotic process], in HL-60 Cells (PMID 16462032)
- the compound promotes the reaction [Gemcitabine results in increased apoptotic process], in Lung, Cell Line, Tumor (PMID 15645133)
- the compound results in increased apoptotic process, in Lung, Cell Line, Tumor (PMID 15645133)
- the compound results in increased apoptotic process, in Jurkat Cells (PMID 16462032)
- the compound results in increased apoptotic process, in HL-60 Cells (PMID 16462032)
- the compound results in decreased histamine secretion mediated by immunoglobulin, in Lung (PMID 7542355)
- the compound promotes the reaction [Isoproterenol results in increased lipid catabolic process], in Adipocytes, Cells, Cultured (PMID 17954040)
- the compound results in increased lipid catabolic process, in Adipocytes, Cells, Cultured (PMID 17954040)
- Lidocaine inhibits the reaction [[the compound co-treated with Yohimbine] promotes the reaction [Isoproterenol results in increased lipid catabolic process]], in Adipocytes, Cells, Cultured (PMID 17954040)
- Lidocaine inhibits the reaction [the compound promotes the reaction [Isoproterenol results in increased lipid catabolic process]], in Adipocytes, Cells, Cultured (PMID 17954040)
- the compound results in decreased regulation of blood pressure, in Arteries (PMID 1447498)
- the compound results in increased regulation of heart rate, in Heart (PMID 1447498, 8269471)

Compound: Aminophylline (MeSH D000628)
